Organism: Homo sapiens
Assembly: Heterotrimer

Components:
PRKAB2 (5'-AMP-activated protein kinase subunit beta-2, UniProt O43741), 1 copy
PRKAG1 (5'-AMP-activated protein kinase subunit gamma-1, UniProt P54619), 1 copy
PRKAA2 (5'-AMP-activated protein kinase catalytic subunit alpha-2, UniProt P54646), 1 copy

EC: 2.7.11.1, 2.7.11.27, 2.7.11.31
Rhea reactions: RHEA:17989, RHEA:20333, RHEA:23172, RHEA:46608
Reactome: R-HSA-380961, R-HSA-6805467
ChEMBL targets: CHEMBL3038456
hu.MAP: huMAP3_01652.1
Evidence: physical interaction evidence used in manual assertion (ECO:0000353); wwpdb:6b2e
References: PMID 17038425, PMID 29657085, PMID 30423971

Complex: AMPK complex, alpha2-beta2-gamma1 variant
Complex Portal accession: CPX-5790
Also called: AMPK complex; AMP-activated protein kinase complex

Energy sensor serine/threonine kinase that plays a key role in regulating cellular energy metabolism. Energy stress manifests as a drop in the ratio of adenosine triphosphate (ATP) to AMP/ADP, which activates AMPK's kinase activity, allowing it to upregulate ATP-generating catabolic pathways and to reduce energy-consuming catabolic pathways and cellular programs: inhibits protein, carbohydrate and lipid biosynthesis, as well as cell growth and proliferation. AMPK acts via direct phosphorylation of metabolic enzymes, and by longer-term effects via phosphorylation of transcription regulators. Only three AMPK complexes are present in skeletal muscle: alpha2-beta2-gamma3 (CPX-5840) which is activated during exercises; and alpha1-beta2-gamma1(CPX-5791) and alpha2-beta2-gamma1 (CPX-5790) predominant in resting conditions.

Properties: Heterotrimer consisting of a catalytic alpha-subunit (PRKAA1 or PRKAA2), a scaffolding beta-subunit (PRKAB1 or PRKAB2) and a regulatory gamma-subunit (PRKAG1, PRKAG2 or PRKAG3) subunits. The beta scaffolding subunit mediates AMPK assembly by bridging alpha and gamma subunits. Alterations in AMP/ATP ratio are sensed by the gamma subunit through four cystathionine beta-synthase (CBS) motifs forming three AMP binding sites, two of which are exchangeable with ATP. The alpha catalytic subunit contains an N-terminal Ser/Thr kinase domain (KD), a putative autoinhibitory domain (AID) and a C-terminal region required for beta subunit binding. AMPK is activated (approximately 1000-fold) via phosphorylation of a conserved threonine in the activation loop of the KD by upstream protein kinases. Binding of AMP to the non-catalytic gamma subunit results in allosteric activation, inducing phosphorylation on Thr-172 of the alpha subunit.

Gene Ontology: AMP-activated protein kinase activity (GO:0004679); cellular response to nutrient levels (GO:0031669); ATP binding (GO:0005524); nucleotide-activated protein kinase complex (GO:0031588); AMP binding (GO:0016208); [hydroxymethylglutaryl-CoA reductase (NADPH)] kinase activity (GO:0047322)